RHEA:79423: thiamine + UTP = thiamine diphosphate + UMP + H(+)

Left side:
- thiamine [thiamine(1+)]: CHEBI:18385; formula C12H17N4OS, charge 1; SMILES Cc1ncc(C[n+]2csc(CCO)c2C)c(N)n1
- UTP [UTP(4−)]: CHEBI:46398; formula C9H11N2O15P3, charge -4; SMILES O=c1ccn([C@@H]2O[C@H](COP(=O)([O-])OP(=O)([O-])OP(=O)([O-])[O-])[C@@H](O)[C@H]2O)c(=O)[nH]1
Right side:
- thiamine diphosphate [thiamine(1+) diphosphate(3−)]: CHEBI:58937; formula C12H16N4O7P2S, charge -2; SMILES Cc1ncc(C[n+]2csc(CCOP(=O)([O-])OP(=O)([O-])[O-])c2C)c(N)n1
- UMP [uridine 5'-monophosphate(2−)]: CHEBI:57865; formula C9H11N2O9P, charge -2; SMILES O=c1ccn([C@@H]2O[C@H](COP(=O)([O-])[O-])[C@@H](O)[C@H]2O)c(=O)[nH]1
- H(+) [hydron]: CHEBI:15378; formula H, charge 1; SMILES [H+]
Reaction SMILES (left to right): CC1=NC=C(C[N+]2=CSC(CCO)=C2C)C(N)=N1.O=C1C=CN([C@@H]2O[C@H](COP(=O)([O-])OP(=O)([O-])OP(=O)([O-])[O-])[C@@H](O)[C@H]2O)C(=O)N1>>CC1=NC(N)=C(C[N+]2=CSC(CCOP(=O)([O-])OP(=O)([O-])[O-])=C2C)C=N1.O=C1C=CN([C@@H]2O[C@H](COP(=O)([O-])[O-])[C@@H](O)[C@H]2O)C(=O)N1.[H+]
Status: approved, chemically balanced.
Gene Ontology function: GO:0141200 UTP thiamine diphosphokinase activity

Enzymes curated in Swiss-Prot (3 proteins, 3 organisms):
- Homo sapiens (Human): TPK1, Thiamine pyrophosphokinase 1 (Q9H3S4; physiological direction left-to-right; experimental; PMID:38547260)
- Mus musculus (Mouse): Tpk1, Thiamine pyrophosphokinase 1 (Q9R0M5; physiological direction left-to-right; experimental; PMID:38547260)
- Bos taurus (Bovine): TPK1, Thiamine pyrophosphokinase 1 (Q5E9T4; physiological direction left-to-right; by similarity)

Literature: PMID:38547260
